Ortholog: parvin
KEGG ortholog K06275
Symbol: PARV

[Pathways]
Focal adhesion (map04510)
Integrin signaling (map04518)

[Functional classification]
KEGG Orthology (KO) > Brite Hierarchies > Protein families: signaling and cellular processes > Cytoskeleton proteins
KEGG Orthology (KO) > Brite Hierarchies > Protein families: signaling and cellular processes > Exosome
Cytoskeleton proteins > Eukaryotic cytoskeleton proteins > Actin filaments / Microfilaments > Actin-binding proteins > Others
Exosome > Exosomal proteins > Exosomal proteins of haemopoietic cells  (B-cell, T-cell, DC-cell, reticulocyte, and mast cell)

[Genes in model organisms]
Homo sapiens (human): PARVB, PARVA, PARVG
Mus musculus (house mouse): Parvb, Parva, Parvg
Drosophila melanogaster (fruit fly): parvin
Caenorhabditis elegans (nematode): pat-6
Rattus norvegicus (rat): Parvb, Parva, Parvg
Danio rerio (zebrafish): parvg, parvb, parvaa, parvab

[References]
Tu Y et al. A new focal adhesion protein that interacts with integrin-linked kinase and regulates cell adhesion and spreading. J Cell Biol 153:585-98 (2001) doi:10.1083/jcb.153.3.585
